Regulon: Cg2544 regulon
Organism: Corynebacterium glutamicum ATCC 13032
Source: RegPrecise 3
Regulator type: Transcription factor
Regulation mode: repressor
Size: 4 genes in 2 operons
Method: comparative genomics reconstruction; positions are relative to the first gene's start codon
Regulator family: GntR/Others
Regulator locus tag: cg2544
Regulog: Cg2544 - Corynebacteriaceae

Regulated operons:
Operon cg2544
  Site: GAGTAACATGTTACCG at -40 (score 6)
  cg2544: Predicted transcriptional regulator, GntR family
Operon cg2543-cg2542-cg2541
  Site: CGGTAACATGTTACTC at -54 (score 6)
  cg2543: Putative oxidoreductase
  cg2542: Putative permease
  cg2541 (cg2540): Conserved hypothetical protein
